Biosynthesis of holomycin in Photobacterium galatheae

Organism: Photobacterium galatheae (NCBI taxon 1654360)
Biosynthetic class: NRPS, Type I
Locus: JMIB01000043.1, positions 78725-91151. Evidence linking the locus to the compound: Knock-out studies
Annotation: completeness unknown, quality questionable.

Compounds
holomycin: SMILES CC(=O)NC1=C2C(=CSS2)NC1=O; database ids npatlas:NPA013565

Genes, in cluster order
EA58_20455 (KDM89825.1; 193 aa, - strand): flavoprotein. predicted role: biosynthetic, additional; domains Flavoprotein
EA58_20460 (KDM89826.1; 274 aa, - strand): hypothetical protein
EA58_20465 (KDM89827.1; 177 aa, - strand): oxidoreductase
EA58_20470 (KDM89828.1; 292 aa, - strand): hypothetical protein
EA58_20475 (KDM89829.1; 378 aa, - strand): acyl-CoA dehydrogenase. predicted role: biosynthetic, additional; domains Acyl-CoA_dh_N, Acyl-CoA_dh_M, Acyl-CoA_dh_1
EA58_20480 (KDM89830.1; 258 aa, - strand): oleoyl-ACP hydrolase. predicted role: biosynthetic, additional; domain order Thioesterase
EA58_20485 (KDM89831.1; 548 aa, - strand): glucose-methanol-choline oxidoreductase
EA58_20490 (KDM89832.1; 1129 aa, - strand): peptide synthetase. predicted role: biosynthetic; domain order Heterocyclization - AMP-binding - PCP
EA58_20495 (KDM89833.1; 480 aa, - strand): MFS transporter permease. predicted role: transport
EA58_20500 (KDM89834.1; 220 aa, - strand): ArsR family transcriptional regulator. predicted role: biosynthetic, additional

References: PMID 33771780